MNXR116537: RXN-10833.c

Reaction: CMP (MNXM1103302) + H(+) (MNXM1) + 2-phosphono-formylglycerate (MNXM9889) + phosphate (MNXM9) = CMP-5'-phosphonoformate (MNXM6220) + (2R)-3-phosphoglycerate (MNXM727604) + H2O (WATER)
Mass and charge balanced.
Compounds:
- CMP (MNXM1103302; chebi:60377), C9H12N3O8P, charge -2, SMILES NC1=NC(=O)N([C@@H]2O[C@H](COP(=O)([O-])[O-])[C@@H](O)[C@H]2O)C=C1
- H(+) (MNXM1; mnx:PROTON), H, charge 1, SMILES [H+]
- 2-phosphono-formylglycerate (MNXM9889; metacycM:CPD-11738), C4H4O8P, charge -3, SMILES O=C([O-])C(CO)OP(=O)([O-])C(=O)[O-]
- phosphate (MNXM9; chebi:43474), HO4P, charge -2, SMILES [H]OP(=O)([O-])[O-]
- CMP-5'-phosphonoformate (MNXM6220; chebi:91255), C10H12N3O12P2, charge -3, SMILES NC1=NC(=O)N([C@@H]2O[C@H](COP(=O)([O-])OP(=O)([O-])C(=O)[O-])[C@@H](O)[C@H]2O)C=C1
- (2R)-3-phosphoglycerate (MNXM727604; chebi:58272), C3H4O7P, charge -3, SMILES O=C([O-])[C@H](O)COP(=O)([O-])[O-]
- H2O (WATER; mnx:WATER), H2O, charge 0, SMILES [H]O[H]
EC numbers: 2.7.1

The same reaction in each source database:
- MetaCyc RXN-10833: CMP-5'-phosphonoformate + 3-phospho-D-glycerate + H2O => H+ + 2-phosphono-formylglycerate + CMP + phosphate
- ModelSEED rxn21146 (RXN-10833.c): H2O + 3-Phosphoglycerate + Phosphonoformyl-CMP = Phosphate + CMP + H+ + 2-phosphono-formylglycerate
